# Teriparatide (USP/INN)
KEGG drug D06078
Also called: Teriparatide (genetical recombination) (JAN); Teriparatide (genetical recombination) [Teriparatide biosimilar 1] (JAN); Forteo (TN)

[Properties]
  Formula: C181H291N55O51S2
  Exact mass: 4115.1309
  Mol weight: 4117.72
  Type: Peptide
  Sequence: Ser Val Ser Glu Ile Gln Leu Met His Asn Leu Gly Lys His Leu Asn Ser Met Glu Arg Val Glu Trp Leu Arg Lys Lys Leu Gln Asp Val His Asn Phe-OH

[Efficacy]
  Antiresorptive, Osteoporosis agent, Parathyroid hormone receptor agonist

[Diseases]
  Osteoporosis

[Targets]
  PTH1R

[Pathways of the targets]
  Neuroactive ligand-receptor interaction (hsa04080)
  Parathyroid hormone synthesis, secretion and action (hsa04928)
  Endocrine and other factor-regulated calcium reabsorption (hsa04961)

[Networks]
  CaSR-PTH signaling (nt06318)

[Class]
  Hormonal agent
  DG01661  Parathyroid hormone and parathyroid hormone-related protein analog
  Musculo-skeletal system agent
  DG03232  Osteoporosis agent

[Classification]
  Anatomical Therapeutic Chemical (ATC) classification > H SYSTEMIC HORMONAL PREPARATIONS, EXCL. SEX HORMONES AND INSULINS > H05 CALCIUM HOMEOSTASIS > H05A PARATHYROID HORMONES AND ANALOGUES > H05AA Parathyroid hormones and analogues > H05AA02 Teriparatide
  USP drug classification > Metabolic Bone Disease Agents > Calcium Regulating Hormones > Teriparatide
  Therapeutic category of drugs in Japan > 2  Agents affecting individual organs > 24  Hormones > 243  Thyroid and parathyroid hormone preparations > 2439  Others
  Drug groups > Hormonal agent > DG01661  Parathyroid hormone and parathyroid hormone-related protein analog > DG00512  Teriparatide
  Drug groups > Musculo-skeletal system agent > DG03232  Osteoporosis agent > DG00512  Teriparatide
  Drug classes > Musculo-skeletal system agent > DG03232  Osteoporosis agent
  Target-based classification of drugs > G Protein-coupled receptors > Secretin receptor family > Parathyroid hormone > PTH1R
  New drug approvals in Europe [br08329.html] > European public assessment reports (EPAR) authorised medicine
  New drug approvals in Japan [br08318.html] > Drugs with new active ingredients

[Comment]
  Parathormone analog
  Therapeutic category: 2439
  ATC code: H05AA02
  Chemical structure group: DG00512
  Product (DG00512): D06078<JP/US> D03358<JP> D06546<US>

[Cross-references]
  CAS: 52232-67-4
  PubChem: 47207736
  J-GLOBAL: J2.191.211E
